Participants:
- (+)-alpha-tocopherol [(R,R,R)-α-tocopherol] (outside): CHEBI:18145; formula C29H50O2, charge 0; SMILES Cc1c(C)c2c(c(C)c1O)CC[C@@](C)(CCC[C@H](C)CCC[C@H](C)CCCC(C)C)O2
- (+)-alpha-tocopherol [(R,R,R)-α-tocopherol] (inside): CHEBI:18145; formula C29H50O2, charge 0; SMILES Cc1c(C)c2c(c(C)c1O)CC[C@@](C)(CCC[C@H](C)CCC[C@H](C)CCCC(C)C)O2
Reaction SMILES (left to right): CC1=C2\CC[C@@](C)(CCC[C@H](C)CCC[C@H](C)CCCC(C)C)O\C2=C(C)\C(C)=C\1O>>CC1=C2\CC[C@@](C)(CCC[C@H](C)CCC[C@H](C)CCCC(C)C)O\C2=C(C)\C(C)=C\1O
Status: approved, transport across a membrane, chemically balanced.

Literature: PMID:28315682, PMID:18403720

These participants make up RHEA:71507: (+)-alpha-tocopherol(out) = (+)-alpha-tocopherol(in)
Cross-references: Reactome R-HSA-8874705.4
